Type: protein
Organism: Homo sapiens

Targets:
- [this protein] up-regulates the activity of DVL1 by binding. PMID 23209147
- [this protein] is a component of LPR5/6 (complex). PMID 27821587
- [this protein] down-regulates the quantity of AXIN1 by relocalization. PMID 11336703
- [this protein] destabilizes GSK3B/Axin/APC (complex) by relocalization. PMID 11336703

Regulator: LRP5
Identifier: O75197
Protein name: Low-density lipoprotein receptor-related protein 5